BAY u9773
Mus musculus, Comparative Toxicogenomics Database, MeSH C071435

Effects on cell and tissue processes:
- BAY u9773 inhibits the reaction [CYSLTR2 protein results in increased apoptotic process], in PC12 Cells (PMID 16756959)
